Regulon: ScrR regulon
Species: Saccharophagus degradans 2-40
Database: RegPrecise 3
Biological process: Sucrose utilization
Effector: Sucrose
Regulator family: LacI
Regulator locus tag: Sde_3960
Regulog: ScrR - Oceanospirillales/Alteromonadales
Regulator type: Transcription factor
Regulation mode: repressor
Size: 4 genes in 2 operons
Method: comparative genomics reconstruction; positions are relative to the first gene's start codon

Regulated operons:
- scrT. Sites: AATTACAAACGATTGCAAAA at -124 (score 6.4); AATTGCAACCGATTGCAATA at -102 (score 6.7). Genes: scrT (Sde_3964): Predicted sucrose permease, MFS family, FucP subfamily.
- omp(Scr)-scrK-Sde_3961. Sites: TATTGCAATCGGTTGCAATT at -132 (score 6.7); TTTTGCAATCGTTTGTAATT at -110 (score 6.4). Genes: omp(Scr) (Sde_3963): Predicted sucrose-specific TonB-dependent receptor; scrK (Sde_3962): Fructokinase (EC 2.7.1.4); Sde_3961: Glycosyl hydrolase family 43, five-bladed beta-propellor domain.
